MNXR132334: reaction in the MetaNetX namespace

Reaction: Chitopentaose + acetate = N-Acetylchitopentaose + H2O
Not balanced or not checked.
Compounds:
- Chitopentaose (MNXM1368126; sabiorkM:29401)
- acetate (MNXM26; chebi:30089), C2H3O2, charge -1, SMILES CC(=O)[O-]
- N-Acetylchitopentaose (MNXM168500; sabiorkM:29402)
- H2O (WATER; mnx:WATER), H2O, charge 0, SMILES [H]O[H]
EC numbers: 3.5.1

The same reaction in each source database:
- SABIO-RK 13789: H2O + N-Acetylchitopentaose = Acetate + Chitopentaose
